Vardenafil Predicted Metabolism Pathway (SMP0174737, PW176415)

Organism: Homo sapiens
Category: Metabolic

Description:
Metabolites of Vardenafil are predicted with biotransformer.

Proteins:
Cytochrome P450 3A4 (CYP3A4, P08684)

Compounds and other labels in the diagram:
Liver; Vardenafil

References:
PMID 35536252, PMID 11181494, PMID 3460094, PMID 3267210